Compound: Cyclic 2,3-bisphospho-D-glycerate
KEGG compound C06189
Also called: Cyclic 2,3-diphospho-D-glycerate; Cyclic glycerate-2,3P2; cDPG; Cyclic 2,3-bisphosphoglycerate

## Properties
* Formula: C3H6O9P2
* Exact mass: 247.9487
* Mol weight: 248.02

## Reactions
* 2,3-Bisphospho-D-glycerate + ATP <=> Cyclic 2,3-bisphospho-D-glycerate + ADP + Orthophosphate (R03298, EC 6.5.1.9)
* Cyclic 2,3-bisphospho-D-glycerate + H2O <=> 2,3-Bisphosphoglycerate (R12749, EC 3.1.4.61)

## Cross-references
* PubChem: 8440
* NIKKAJI: J305.409H
